EC 6.2.1.12: 4-coumarate-CoA ligase (BRENDA) (part 4 of 7)
Reaction: ATP + 4-coumarate + CoA = AMP + diphosphate + 4-coumaroyl-CoA

KM (continued):
- 0.046 mM for ferulate (M293P/K320L mutant enzyme, pH 7.0, 30°C); Arabidopsis thaliana [Pietrowska-Borek 2003]
- 0.048 mM for caffeate (M293P/K320L mutant enzyme, pH 7.0, 30°C); Arabidopsis thaliana [Pietrowska-Borek 2003]
- 0.0484 mM for caffeate (isozyme 4CL1, pH 7.8, 32°C); Ruta graveolens [Endler 2008]
- 0.049 mM for 3,4-dimethoxycinnamate (4CL1); Glycine max [Lindermayr 2003]
- 0.05 mM for 4-coumarate (4CL1); Glycine max [Lindermayr 2003]
- 0.05 mM for caffeate; Glycine max [Lindermayr 2002]
- 0.05 mM for caffeate (4CL3); Glycine max [Lindermayr 2003]
- 0.05 mM for cinnamate (recombinant isozyme 4CL1); Physcomitrium patens [Silber 2008]
- 0.05 mM for ferulate (pH 7.5, 22°C); Sorbus aucuparia [Gaid 2011]
- 0.0522 mM for ferulate (isoform 4CL1, pH and temperature not specified in the publication); Pinus taeda [Chen 2014]
- 0.05399 mM for 4-coumarate (isoform 4CL3, pH and temperature not specified in the publication); Populus tomentosa [Rao 2015]
- 0.0544 mM for cinnamate (pH 7.5, temperature not specified in the publication, recombinant isozyme Os4Cl5); Oryza sativa [Gui 2011]
- 0.056 mM for 4-coumarate (4CL1, pH 7.5, 30°C); Populus tremuloides [Harding 2002]
- 0.05679 mM for 4-coumarate (isoform 4CL1, pH and temperature not specified in the publication); Populus tomentosa [Rao 2015]
- 0.057 mM for ferulate (4CL1, pH 7.8, room temperature); Arabidopsis thaliana [Ehlting 2001]
- 0.0589 mM for sinapate (pH 7.5, temperature not specified in the publication, recombinant isozyme Os4Cl5); Oryza sativa [Gui 2011]
- 0.059 mM for cinnamate (isozyme 4CL1, pH 7.8, 32°C); Ruta graveolens [Endler 2008]
- 0.06132 mM for caffeate (isoform 4CL2, pH and temperature not specified in the publication); Populus tomentosa [Rao 2015]
- 0.064 mM for adenosine 5'-tetraphosphate (reverse reaction, M293P/K320L mutant enzyme, pH 7.0, 30°C); Arabidopsis thaliana [Pietrowska-Borek 2003]
- 0.064 mM for cinnamate (recombinant isozyme 4CL3); Physcomitrium patens [Silber 2008]
- 0.065 mM for ATP (isoenzyme 2); Glycine max [Knobloch 1975]
- 0.066 mM for cinnamate (recombinant isozyme 4CL2); Physcomitrium patens [Silber 2008]
- 0.06868 mM for ferulate (isoform 4CL2, pH and temperature not specified in the publication); Populus tomentosa [Rao 2015]
- 0.073 mM for ferulate (recombinant isozyme 4CL2); Physcomitrium patens [Silber 2008]
- 0.07366 mM for cinnamate (isoform 4CL3, pH and temperature not specified in the publication); Populus tomentosa [Rao 2015]
- 0.079 mM for ferulate (pH not specified in the publication, 30°C, isozyme Os4Cl1); Oryza sativa [Sun 2013]
- 0.08 mM for 4-coumarate (room temperature); Populus trichocarpa x Populus deltoides [Allina 1998]
- 0.081 mM for caffeate (4CL1); Glycine max [Lindermayr 2003]
- 0.08261 mM for ferulate (isoform 4CL3, pH and temperature not specified in the publication); Populus tomentosa [Rao 2015]
- 0.083 mM for 3,4-dimethoxycinnamate; Glycine max [Lindermayr 2002]
- 0.08417 mM for caffeate (isoform 4CL1, pH and temperature not specified in the publication); Populus tomentosa [Rao 2015]
- 0.0849 mM for ferulate (isoform 4CL3, pH and temperature not specified in the publication); Pinus taeda [Chen 2014]
- 0.0884 mM for ferulate (pH 7.8, 22°C); Pueraria montana var. lobata [Li 2014]
- 0.09 mM for 2-coumarate (isoenzyme 2); Glycine max [Knobloch 1975]
- 0.1 mM for isoferulate (3,4-dimethoxycinnamate, , isoenzyme 1); Glycine max [Knobloch 1975]
- 0.102 mM for ferulate (room temperature); Populus trichocarpa x Populus deltoides [Allina 1998]
- 0.103 mM for 4-coumarate (pH not specified in the publication, 30°C, isozyme Os4Cl1); Oryza sativa [Sun 2013]
- 0.112 mM for ferulate (4CL1, pH 7.5, 30°C); Populus tremuloides [Harding 2002]
- 0.12 mM for 5-hydroxyferulate (isoenzyme 2); Glycine max [Knobloch 1975]
- 0.13 mM for ferulate (isoenzyme 2); Glycine max [Knobloch 1975]
- 0.13571 mM for cinnamate (isoform 4CL5, pH and temperature not specified in the publication); Populus tomentosa [Rao 2015]
- 0.136 mM for 4-coumarate (pH not specified in the publication, 30°C, isozyme Os4Cl1); Oryza sativa [Sun 2013]
- 0.139 mM for ferulate (4CL2, pH 7.5, 30°C); Populus tremuloides [Harding 2002]
- 0.14 mM for ferulate; Glycine max [Lindermayr 2002]
- 0.14 mM for ferulate (4CL2); Glycine max [Lindermayr 2003]
- 0.141 mM for trans-cinnamate (pH 7.8, 22°C); Pueraria montana var. lobata [Li 2014]
- 0.14266 mM for cinnamate (isoform 4CL1, pH and temperature not specified in the publication); Populus tomentosa [Rao 2015]
- 0.143 mM for 4-coumarate (pH not specified in the publication, 30°C, isozyme Os4Cl1); Oryza sativa [Sun 2013]
- 0.1434 mM for 4-coumarate (mutant enzyme H237A, at pH 7.5 and 25°C); Nicotiana tabacum [Li 2015b]
- 0.15 mM for isoferulate (isoenzyme 2); Glycine max [Knobloch 1975]
- 0.151 mM for ATP (K211S mutant enzyme); Arabidopsis thaliana [Stuible 2000]
- 0.154 mM for caffeate (pH not specified in the publication, 30°C, isozyme Os4Cl1); Oryza sativa [Sun 2013]
- 0.155 mM for 4-coumarate (mutant enzyme M247Y, at pH 7.5 and 30°C); Plagiochasma appendiculatum [Gao 2015]
- 0.163 mM for ATP (wild type); Arabidopsis thaliana [Stuible 2000]
- 0.166 mM for ferulate (room temperature); Arabidopsis thaliana [Ehlting 1999]
- 0.17 mM for ATP (3-coumarate, , isoenzyme 1); Glycine max [Knobloch 1975]
- 0.173 mM for ATP (C403 mutant enzyme); Arabidopsis thaliana [Stuible 2000]
- 0.18 mM for 2-coumarate (isoenzyme 1); Glycine max [Knobloch 1975]
- 0.18 mM for ferulate (pH not specified in the publication, 30°C, isozyme Os4Cl1); Oryza sativa [Sun 2013]
- 0.187 mM for ferulate (recombinant isozyme 4CL1); Physcomitrium patens [Silber 2008]
- 0.1887 mM for 4-coumarate (wild type enzyme, at pH 7.5 and 30°C); Plagiochasma appendiculatum [Gao 2015]
- 0.1929 mM for caffeate (mutant enzyme M247Y, at pH 7.5 and 30°C); Plagiochasma appendiculatum [Gao 2015]
- 0.19649 mM for cinnamate (isoform 4CL2, pH and temperature not specified in the publication); Populus tomentosa [Rao 2015]
- 0.199 mM for ferulate (room temperature); Arabidopsis thaliana [Ehlting 1999]
- 0.20002 mM for cinnamate (isoform 4CL4, pH and temperature not specified in the publication); Populus tomentosa [Rao 2015]
- 0.2089 mM for caffeate (wild type enzyme, at pH 7.5 and 30°C); Plagiochasma appendiculatum [Gao 2015]
- 0.212 mM for 4-coumarate (pH not specified in the publication, 30°C, isozyme Os4Cl1); Oryza sativa [Sun 2013]
- 0.22 mM for 4-coumarate (4CL2, pH 7.8, room temperature); Arabidopsis thaliana [Ehlting 2001]
- 0.2281 mM for 4-coumarate (mutant enzyme Y239A, at pH 7.5 and 25°C); Nicotiana tabacum [Li 2015b]
- 0.23 mM for 3,4,5-trimethoxycinnamate (isoenzyme 1); Glycine max [Knobloch 1975]
- 0.233 mM for 4-coumarate (wild-type enzyme); Arabidopsis thaliana [Schneider 2003]
- 0.233 mM for 4-coumarate (wild-type enzyme, pH 7.0, 30°C); Arabidopsis thaliana [Pietrowska-Borek 2003]
- 0.234 mM for caffeate (pH not specified in the publication, 30°C, isozyme Os4Cl1); Oryza sativa [Sun 2013]
- 0.24 mM for ATP (E401Q mutant enzyme); Arabidopsis thaliana [Stuible 2000]
- 0.246 mM for 4-coumaric acid; Nicotiana tabacum [Yun 2007]
- 0.252 mM for 4-coumarate (room temperature); Arabidopsis thaliana [Ehlting 1999]
- 0.253 mM for dihydro-4-coumarate (mutant enzyme M247Y, at pH 7.5 and 30°C); Plagiochasma appendiculatum [Gao 2015]
- 0.26 mM for cinnamate; Glycine max [Lindermayr 2002]
- 0.262 mM for caffeate (pH not specified in the publication, 30°C, isozyme Os4Cl1); Oryza sativa [Sun 2013]
- 0.28 mM for cinnamate; Petroselinum crispum [Knobloch 1977]
- 0.282 mM for 4-coumarate (pH not specified in the publication, 30°C, isozyme Os4Cl3); Oryza sativa [Sun 2013]
- 0.282 mM for caffeate (pH not specified in the publication, 30°C, isozyme Os4Cl3); Oryza sativa [Sun 2013]
- 0.283 mM for 4-coumarate (mutant enzyme M247Y/A251S, at pH 7.5 and 30°C); Plagiochasma appendiculatum [Gao 2015]
- 0.292 mM for cinnamate (M293P/K320L mutant enzyme, pH 7.0, 30°C); Arabidopsis thaliana [Pietrowska-Borek 2003]
- 0.309 mM for ferulate (pH not specified in the publication, 30°C, isozyme Os4Cl1); Oryza sativa [Sun 2013]
- 0.336 mM for 3-methoxcinnamate; Solanum tuberosum [Rohdes 1975]
- 0.34 mM for 5-hydroxyferulate; Petroselinum crispum [Knobloch 1977]
- 0.374 mM for caffeate (room temperature); Arabidopsis thaliana [Ehlting 1999]
- 0.38 mM for 4-methoxycinnamate (isoenzyme 1); Glycine max [Knobloch 1975]
- 0.38 mM for ferulate (pH not specified in the publication, 30°C, isozyme Os4Cl3); Oryza sativa [Sun 2013]
- 0.384 mM for ferulate (pH not specified in the publication, 30°C, isozyme Os4Cl1); Oryza sativa [Sun 2013]
- 0.389 mM for 4-coumarate (mutant enzyme A251S, at pH 7.5 and 30°C); Plagiochasma appendiculatum [Gao 2015]
- 0.4 mM for caffeate (R449Q mutant enzyme); Arabidopsis thaliana [Stuible 2000]
- 0.4418 mM for dihydro-4-coumarate (wild type enzyme, at pH 7.5 and 30°C); Plagiochasma appendiculatum [Gao 2015]
- 0.5 mM for 4-methoxyferulate; Petroselinum crispum [Knobloch 1977]
- 0.5 mM for CoA (30°C, pH 7.0); Acetobacterium woodii [Hess 2011]
- 0.5207 mM for 4-coumarate (mutant enzyme M344A, at pH 7.5 and 25°C); Nicotiana tabacum [Li 2015b]
- 0.55 mM for 3,4-dimethoxycinnamate; Petroselinum crispum [Knobloch 1977]
- 0.6149 mM for 4-coumarate (mutant enzyme R435A, at pH 7.5 and 25°C); Nicotiana tabacum [Li 2015b]
- 0.664 mM for trans-cinnamate (pH 7.8, 22°C); Pueraria montana var. lobata [Li 2014]
- 0.69 mM for p-methoxycinnamate; Solanum tuberosum [Rohdes 1975]
- 0.725 mM for caffeate (recombinant isozyme 4CL3); Physcomitrium patens [Silber 2008]
- 0.8 mM for ferulate (recombinant isozyme 4CL3); Physcomitrium patens [Silber 2008]
- 0.8875 mM for cinnamate (isoform 4CL3, pH and temperature not specified in the publication); Pinus taeda [Chen 2014]
- 1.048 mM for cinnamate (room temperature); Populus trichocarpa x Populus deltoides [Allina 1998]
- 1.0803 mM for cinnamate (isoform 4CL1, pH and temperature not specified in the publication); Pinus taeda [Chen 2014]
- 1.1 mM for cinnamate; Glycine max [Lindermayr 2002]
- 1.1 mM for cinnamate (4CL3); Glycine max [Lindermayr 2003]
- 1.3 mM for cinnamate (isoenzyme 1); Glycine max [Knobloch 1975]
- 1.3 mM for ferulate; Glycine max [Lindermayr 2002]
- 1.32 mM for sinapinate (wild type enzyme, at pH 7.5 and 25°C); Nicotiana tabacum [Li 2015b]
- 1.507 mM for ATP (R449Q mutant enzyme); Arabidopsis thaliana [Stuible 2000]
- 1.7 mM for cinnamate; Glycine max [Lindermayr 2002]
- 1.7 mM for cinnamate (4CL2); Glycine max [Lindermayr 2003]
- 2.07 mM for cinnamate (room temperature); Arabidopsis thaliana [Ehlting 1999]
- 3.1 mM for ferulate; Glycine max [Lindermayr 2002]
- 3.1 mM for ferulate (4CL3); Glycine max [Lindermayr 2003]
- 4.4 mM for cinnamate; Glycine max [Lindermayr 2002]
- 4.4 mM for cinnamate (4CL1); Glycine max [Lindermayr 2003]
- 4.5 mM for cinnamate (isoenzyme 2); Glycine max [Knobloch 1975]
- 6.32 mM for cinnamate (room temperature); Arabidopsis thaliana [Ehlting 1999]
- 6.35 mM for cinnamate (wild-type enzyme, pH 7.0, 30°C); Arabidopsis thaliana [Pietrowska-Borek 2003]
- 6.63 mM for cinnamate (room temperature); Arabidopsis thaliana [Ehlting 1999]

kcat:
- isozyme Os4CL1 displays a very low turnover rate; Oryza sativa [Gui 2011]
- 0.0061 s-1 for cinnamate (pH 7.5, temperature not specified in the publication, recombinant isozyme Os4Cl1); Oryza sativa [Gui 2011]
- 0.0068 s-1 for ferulate (pH 7.5, temperature not specified in the publication, recombinant isozyme Os4Cl1); Oryza sativa [Gui 2011]
- 0.0082 s-1 for 4-coumarate (pH 7.5, temperature not specified in the publication, recombinant isozyme Os4Cl1); Oryza sativa [Gui 2011]
- 0.0087 s-1 for caffeate (pH 7.5, temperature not specified in the publication, recombinant isozyme Os4Cl1); Oryza sativa [Gui 2011]
- 0.014 s-1 for caffeate (pH 7.5, temperature not specified in the publication, recombinant isozyme Os4Cl5); Oryza sativa [Gui 2011]
- 0.017 s-1 for cinnamate (pH 7.5, temperature not specified in the publication, recombinant isozyme Os4Cl5); Oryza sativa [Gui 2011]
- 0.018 s-1 for sinapinate (wild type enzyme, at pH 7.5 and 25°C); Nicotiana tabacum [Li 2015b]
- 0.0188 s-1 for cinnamate (pH 7.5, temperature not specified in the publication, recombinant isozyme Os4Cl2); Oryza sativa [Gui 2011]
- 0.0213 s-1 for cinnamate (pH 7.5, temperature not specified in the publication, recombinant isozyme Os4Cl4); Oryza sativa [Gui 2011]
- 0.032 s-1 for ferulate (pH 7.5, temperature not specified in the publication, recombinant isozyme Os4Cl4); Oryza sativa [Gui 2011]
- 0.034 s-1 for ferulate (pH 7.5, temperature not specified in the publication, recombinant isozyme Os4Cl5); Oryza sativa [Gui 2011]
- 0.036 s-1 for caffeate (pH 7.5, temperature not specified in the publication, recombinant isozyme Os4Cl4); Oryza sativa [Gui 2011]
- 0.0385 s-1 for ferulate (pH 7.5, temperature not specified in the publication, recombinant isozyme Os4Cl2); Oryza sativa [Gui 2011]
- 0.0395 s-1 for 4-coumarate (pH 7.5, temperature not specified in the publication, recombinant isozyme Os4Cl2); Oryza sativa [Gui 2011]
- 0.0445 s-1 for caffeate (pH 7.5, temperature not specified in the publication, recombinant isozyme Os4Cl2); Oryza sativa [Gui 2011]
- 0.047 s-1 for 4-coumarate (pH 7.5, temperature not specified in the publication, recombinant isozyme Os4Cl4); Oryza sativa [Gui 2011]
- 0.048 s-1 for 4-coumarate (pH 7.5, temperature not specified in the publication, recombinant isozyme Os4Cl5); Oryza sativa [Gui 2011]
- 0.053 s-1 for sinapate (pH 7.5, temperature not specified in the publication, recombinant isozyme Os4Cl5); Oryza sativa [Gui 2011]
- 0.084 s-1 for caffeate (wild type enzyme, at pH 7.5 and 30°C); Plagiochasma appendiculatum [Gao 2015]
- 0.084 s-1 for dihydro-4-coumarate (wild type enzyme, at pH 7.5 and 30°C); Plagiochasma appendiculatum [Gao 2015]
- 0.098 s-1 for dihydro-4-coumarate (mutant enzyme M247Y, at pH 7.5 and 30°C); Plagiochasma appendiculatum [Gao 2015]
- 0.123 s-1 for 4-coumarate (mutant enzyme M247Y/A251S, at pH 7.5 and 30°C); Plagiochasma appendiculatum [Gao 2015]
- 0.13 s-1 for caffeate (isoform 4CL3, pH and temperature not specified in the publication); Pinus taeda [Chen 2014]
- 0.15 s-1 for ferulate (isoform 4CL3, pH and temperature not specified in the publication); Pinus taeda [Chen 2014]
- 0.182 s-1 for cinnamate (pH 7.5, temperature not specified in the publication, recombinant isozyme Os4Cl3); Oryza sativa [Gui 2011]
- 0.19 s-1 for 4-coumarate (isoform 4CL3, pH and temperature not specified in the publication); Pinus taeda [Chen 2014]
- 0.216 s-1 for 4-coumarate (wild type enzyme, at pH 7.5 and 30°C); Plagiochasma appendiculatum [Gao 2015]
- 0.217 s-1 for caffeate (mutant enzyme M247Y, at pH 7.5 and 30°C); Plagiochasma appendiculatum [Gao 2015]
- 0.221 s-1 for 4-coumarate (mutant enzyme A251S, at pH 7.5 and 30°C); Plagiochasma appendiculatum [Gao 2015]
- 0.255 s-1 for caffeate (pH 7.5, temperature not specified in the publication, recombinant isozyme Os4Cl3); Oryza sativa [Gui 2011]
- 0.26 s-1 for cinnamate (pH 7.5, 22°C); Sorbus aucuparia [Gaid 2011]
- 0.27 s-1 for cinnamate (isoform 4CL3, pH and temperature not specified in the publication); Pinus taeda [Chen 2014]
- 0.282 s-1 for 4-coumarate (mutant enzyme T336A, at pH 7.5 and 25°C); Nicotiana tabacum [Li 2015b]
- 0.285 s-1 for 4-coumarate (pH 7.5, temperature not specified in the publication, recombinant isozyme Os4Cl3); Oryza sativa [Gui 2011]
- 0.299 s-1 for ferulate (pH 7.5, temperature not specified in the publication, recombinant isozyme Os4Cl3); Oryza sativa [Gui 2011]
- 0.3 s-1 for cinnamate (pH 7.5, 22°C); Sorbus aucuparia [Gaid 2011]
- 0.34 s-1 for ferulate (pH 7.5, 22°C); Sorbus aucuparia [Gaid 2011]
- 0.35 s-1 for cinnamate (isoform 4CL1, pH and temperature not specified in the publication); Populus tomentosa [Rao 2015]
- 0.36 s-1 for caffeate (pH 7.5, 22°C); Sorbus aucuparia [Gaid 2011]
- 0.37 s-1 for cinnamate (pH 7.5, 22°C); Sorbus aucuparia [Gaid 2011]
- 0.38 s-1 for ferulate (pH 7.5, 22°C); Sorbus aucuparia [Gaid 2011]
- 0.44 s-1 for caffeate (pH 7.5, 30°C); Ocimum tenuiflorum [Rastogi 2013]
- 0.47 s-1 for trans-cinnamate (pH 7.8, 22°C); Pueraria montana var. lobata [Li 2014]
- 0.49 s-1 for 4-coumarate (recombinant V186I/V187L, pH 7.8, 30°C); Solanum lycopersicum [Alberstein 2012]
- 0.49 s-1 for ferulate (pH 7.5, 22°C); Sorbus aucuparia [Gaid 2011]
- 0.569 s-1 for ferulate (recombinant V186G, pH 7.8, 30°C); Solanum lycopersicum [Alberstein 2012]
- 0.57 s-1 for ferulate (pH 7.8, 22°C); Pueraria montana var. lobata [Li 2014]
- 0.58 s-1 for 4-coumarate (pH 7.5, 22°C); Sorbus aucuparia [Gaid 2011]
- 0.58 s-1 for trans-cinnamate (pH 7.5, 30°C); Ocimum tenuiflorum [Rastogi 2013]
- 0.61 s-1 for cinnamate (isoform 4CL3, pH and temperature not specified in the publication); Populus tomentosa [Rao 2015]
- 0.636 s-1 for ferulate (recombinant F269L/K415T, pH 7.8, 30°C); Solanum lycopersicum [Alberstein 2012]
- 0.66 s-1 for 4-coumarate (recombinant wild-type enzyme, pH 7.8, 30°C); Solanum lycopersicum [Alberstein 2012]
- 0.7-1 s-1 for 4-coumarate (pH 7.5, 30°C); Ocimum tenuiflorum [Rastogi 2013]
- 0.742 s-1 for 4-coumarate (recombinant F269L/K415T, pH 7.8, 30°C); Solanum lycopersicum [Alberstein 2012]
- 0.78 s-1 for caffeate (pH 7.5, 22°C); Sorbus aucuparia [Gaid 2011]
- 0.782 s-1 for 4-coumarate (mutant enzyme M247Y, at pH 7.5 and 30°C); Plagiochasma appendiculatum [Gao 2015]
- 0.8 s-1 for caffeate (pH 7.5, 22°C); Sorbus aucuparia [Gaid 2011]
- 0.92 s-1 for caffeate (pH 7.8, 22°C); Pueraria montana var. lobata [Li 2014]
- 0.96 s-1 for 4-coumarate (pH 7.5, 22°C); Sorbus aucuparia [Gaid 2011]
- 0.96 s-1 for ferulate (isoform 4CL2, pH and temperature not specified in the publication); Populus tomentosa [Rao 2015]
- 0.97 s-1 for trans-cinnamate (pH 7.8, 22°C); Pueraria montana var. lobata [Li 2014]
- 0.996 s-1 for 4-coumarate (mutant enzyme T193A, at pH 7.5 and 25°C); Nicotiana tabacum [Li 2015b]
- 0.996 s-1 for 4-coumarate (mutant enzyme Y239A, at pH 7.5 and 25°C); Nicotiana tabacum [Li 2015b]
- 1 s-1 for 4-coumarate (pH 7.5, 22°C); Sorbus aucuparia [Gaid 2011]
- 1.02 s-1 for 4-coumarate (pH 7.8, 22°C); Pueraria montana var. lobata [Li 2014]
- 1.063 s-1 for ferulate (recombinant wild-type enzyme, pH 7.8, 30°C); Solanum lycopersicum [Alberstein 2012]
- 1.107 s-1 for ferulate (recombinant F239S, pH 7.8, 30°C); Solanum lycopersicum [Alberstein 2012]
- 1.17 s-1 for cinnamate (isoform 4CL2, pH and temperature not specified in the publication); Populus tomentosa [Rao 2015]
- 1.28 s-1 for 4-coumarate (pH 7.8, 22°C); Pueraria montana var. lobata [Li 2014]
- 1.43 s-1 for caffeate (isoform 4CL2, pH and temperature not specified in the publication); Populus tomentosa [Rao 2015]
- 1.47 s-1 for 4-coumarate (mutant enzyme K443A, at pH 7.5 and 25°C); Nicotiana tabacum [Li 2015b]
- 1.51 s-1 for cinnamate (isoform 4CL5, pH and temperature not specified in the publication); Populus tomentosa [Rao 2015]
- 1.56 s-1 for ferulate (pH 7.5, 30°C); Ocimum tenuiflorum [Rastogi 2013]
- 1.6 s-1 for caffeate (isoform 4CL1, pH and temperature not specified in the publication); Pinus taeda [Chen 2014]
- 1.623 s-1 for 4-coumarate (recombinant V186G, pH 7.8, 30°C); Solanum lycopersicum [Alberstein 2012]
- 1.66 s-1 for caffeate (isoform 4CL5, pH and temperature not specified in the publication); Populus tomentosa [Rao 2015]
- 1.819 s-1 for 4-coumarate (recombinant F239S, pH 7.8, 30°C); Solanum lycopersicum [Alberstein 2012]
- 1.98 s-1 for 4-coumarate (mutant enzyme H237A, at pH 7.5 and 25°C); Nicotiana tabacum [Li 2015b]
- 126.47 s-1 for ferulate (isoform 4CL4, pH and temperature not specified in the publication); Populus tomentosa [Rao 2015]
- 14.99 s-1 for ferulate (isoform 4CL1, pH and temperature not specified in the publication); Pinus taeda [Chen 2014]
- 2.04 s-1 for ferulate (recombinant Q274H, pH 7.8, 30°C); Solanum lycopersicum [Alberstein 2012]
- 2.23 s-1 for ferulate (isoform 4CL1, pH and temperature not specified in the publication); Populus tomentosa [Rao 2015]
- 2.652 s-1 for caffeate (wild type enzyme, at pH 7.5 and 25°C); Nicotiana tabacum [Li 2015b]
- 3.036 s-1 for 4-coumarate (mutant enzyme R435A, at pH 7.5 and 25°C); Nicotiana tabacum [Li 2015b]
- 3.22 s-1 for cinnamate (isoform 4CL4, pH and temperature not specified in the publication); Populus tomentosa [Rao 2015]
- 3.576 s-1 for ferulate (wild type enzyme, at pH 7.5 and 25°C); Nicotiana tabacum [Li 2015b]
- 3.71 s-1 for 4-coumarate (isoform 4CL5, pH and temperature not specified in the publication); Populus tomentosa [Rao 2015]
- 3.978 s-1 for 4-coumarate (wild type enzyme, at pH 7.5 and 25°C); Nicotiana tabacum [Li 2015b]
- 31.4 s-1 for caffeate (isoform 4CL4, pH and temperature not specified in the publication); Populus tomentosa [Rao 2015]
- 4.05 s-1 for 4-coumarate (recombinant Q274H, pH 7.8, 30°C); Solanum lycopersicum [Alberstein 2012]
- 4.15 s-1 for 4-coumarate (isoform 4CL1, pH and temperature not specified in the publication); Pinus taeda [Chen 2014]
- 4.19 s-1 for ferulate (isoform 4CL5, pH and temperature not specified in the publication); Populus tomentosa [Rao 2015]
- 4.24 s-1 for 4-coumarate (isoform 4CL1, pH and temperature not specified in the publication); Populus tomentosa [Rao 2015]
- 4.47 s-1 for 4-coumarate (mutant enzyme Y239F, at pH 7.5 and 25°C); Nicotiana tabacum [Li 2015b]
- 4.55 s-1 for 4-coumarate (isoform 4CL2, pH and temperature not specified in the publication); Populus tomentosa [Rao 2015]
- 5.22 s-1 for cinnamate (isoform 4CL1, pH and temperature not specified in the publication); Pinus taeda [Chen 2014]
- 5.5 s-1 for CoA (30°C, pH 7.0); Acetobacterium woodii [Hess 2011]
- 5.81 s-1 for caffeate (isoform 4CL3, pH and temperature not specified in the publication); Populus tomentosa [Rao 2015]
- 5.84 s-1 for caffeate (isoform 4CL1, pH and temperature not specified in the publication); Populus tomentosa [Rao 2015]
- 6.07 s-1 for ferulate (isoform 4CL3, pH and temperature not specified in the publication); Populus tomentosa [Rao 2015]
- 6.84 s-1 for 4-coumarate (isoform 4CL3, pH and temperature not specified in the publication); Populus tomentosa [Rao 2015]
- 7.11 s-1 for 4-coumarate (mutant enzyme K197A, at pH 7.5 and 25°C); Nicotiana tabacum [Li 2015b]
- 88.68 s-1 for 4-coumarate (isoform 4CL4, pH and temperature not specified in the publication); Populus tomentosa [Rao 2015]
- 9.144 s-1 for 4-coumarate (mutant enzyme M344A, at pH 7.5 and 25°C); Nicotiana tabacum [Li 2015b]

kcat/KM:
- 0.0136 mM-1 s-1 for sinapinate (wild type enzyme, at pH 7.5 and 25°C); Nicotiana tabacum [Li 2015b]
- 0.3 mM-1 s-1 for cinnamate (isoform 4CL3, pH and temperature not specified in the publication); Pinus taeda [Chen 2014]
- 1.46 mM-1 s-1 for trans-cinnamate (pH 7.8, 22°C); Pueraria montana var. lobata [Li 2014]
- 1.8 mM-1 s-1 for ferulate (isoform 4CL3, pH and temperature not specified in the publication); Pinus taeda [Chen 2014]
- 10 mM-1 s-1 for cinnamate (pH 7.5, 22°C); Sorbus aucuparia [Gaid 2011]
- 10 mM-1 s-1 for ferulate (pH 7.5, 22°C); Sorbus aucuparia [Gaid 2011]
- 100 mM-1 s-1 for 4-coumarate (recombinant V186I/V187L, pH 7.8, 30°C); Solanum lycopersicum [Alberstein 2012]
- 11.13 mM-1 s-1 for cinnamate (isoform 4CL5, pH and temperature not specified in the publication); Populus tomentosa [Rao 2015]
- 112 mM-1 s-1 for 4-coumarate (pH 7.8, 22°C); Pueraria montana var. lobata [Li 2014]
- 119.17 mM-1 s-1 for ferulate (isoform 4CL5, pH and temperature not specified in the publication); Populus tomentosa [Rao 2015]
- 120 mM-1 s-1 for 4-coumarate (pH 7.5, 22°C); Sorbus aucuparia [Gaid 2011]
- 120 mM-1 s-1 for caffeate (pH 7.5, 22°C); Sorbus aucuparia [Gaid 2011]
- 1233 mM-1 s-1 for ferulate (wild type enzyme, at pH 7.5 and 25°C); Nicotiana tabacum [Li 2015b]
- 126.69 mM-1 s-1 for 4-coumarate (isoform 4CL3, pH and temperature not specified in the publication); Populus tomentosa [Rao 2015]
- 13.81 mM-1 s-1 for 4-coumarate (mutant enzyme H237A, at pH 7.5 and 25°C); Nicotiana tabacum [Li 2015b]
- 13.98 mM-1 s-1 for ferulate (isoform 4CL2, pH and temperature not specified in the publication); Populus tomentosa [Rao 2015]
- 130 mM-1 s-1 for 4-coumarate (pH 7.5, 22°C); Sorbus aucuparia [Gaid 2011]
- 136.4 mM-1 s-1 for 4-coumarate (isoform 4CL5, pH and temperature not specified in the publication); Populus tomentosa [Rao 2015]
- 137.3 mM-1 s-1 for 4-coumarate (isoform 4CL1, pH and temperature not specified in the publication); Pinus taeda [Chen 2014]
- 16.1 mM-1 s-1 for cinnamate (isoform 4CL4, pH and temperature not specified in the publication); Populus tomentosa [Rao 2015]
- 1633 mM-1 s-1 for 4-coumarate (mutant enzyme K443A, at pH 7.5 and 25°C); Nicotiana tabacum [Li 2015b]
- 17.3 mM-1 s-1 for 4-coumarate (isoform 4CL3, pH and temperature not specified in the publication); Pinus taeda [Chen 2014]
- 174.5 mM-1 s-1 for ferulate (recombinant wild-type enzyme, pH 7.8, 30°C); Solanum lycopersicum [Alberstein 2012]
- 174.6 mM-1 s-1 for 4-coumarate (recombinant F239S, pH 7.8, 30°C); Solanum lycopersicum [Alberstein 2012]
- 175.6 mM-1 s-1 for 4-coumarate (mutant enzyme M344A, at pH 7.5 and 25°C); Nicotiana tabacum [Li 2015b]
- 18.23 mM-1 s-1 for 4-coumarate (recombinant V186G, pH 7.8, 30°C); Solanum lycopersicum [Alberstein 2012]
- 2.45 mM-1 s-1 for cinnamate (isoform 4CL1, pH and temperature not specified in the publication); Populus tomentosa [Rao 2015]
- 206.1 mM-1 s-1 for 4-coumarate (recombinant F269L/K415T, pH 7.8, 30°C); Solanum lycopersicum [Alberstein 2012]
- 220.83 mM-1 s-1 for caffeate (isoform 4CL3, pH and temperature not specified in the publication); Populus tomentosa [Rao 2015]
- 226.3 mM-1 s-1 for 4-coumarate (recombinant Q274H, pH 7.8, 30°C); Solanum lycopersicum [Alberstein 2012]
- 23.32 mM-1 s-1 for caffeate (isoform 4CL2, pH and temperature not specified in the publication); Populus tomentosa [Rao 2015]
- 230 mM-1 s-1 for 4-coumarate (pH 7.5, 22°C); Sorbus aucuparia [Gaid 2011]
- 2652 mM-1 s-1 for 4-coumarate (wild type enzyme, at pH 7.5 and 25°C); Nicotiana tabacum [Li 2015b]
- 2652 mM-1 s-1 for caffeate (wild type enzyme, at pH 7.5 and 25°C); Nicotiana tabacum [Li 2015b]
- 287.4 mM-1 s-1 for ferulate (isoform 4CL1, pH and temperature not specified in the publication); Pinus taeda [Chen 2014]
- 3.1 mM-1 s-1 for caffeate (isoform 4CL3, pH and temperature not specified in the publication); Pinus taeda [Chen 2014]
- 3.3 mM-1 s-1 for trans-cinnamate (pH 7.8, 22°C); Pueraria montana var. lobata [Li 2014]
- 3396.4 mM-1 s-1 for 4-coumarate (isoform 4CL4, pH and temperature not specified in the publication); Populus tomentosa [Rao 2015]
- 343.4 mM-1 s-1 for 4-coumarate (mutant enzyme T193A, at pH 7.5 and 25°C); Nicotiana tabacum [Li 2015b]
- 357.99 mM-1 s-1 for 4-coumarate (isoform 4CL2, pH and temperature not specified in the publication); Populus tomentosa [Rao 2015]
- 360 mM-1 s-1 for ferulate (pH 7.5, 22°C); Sorbus aucuparia [Gaid 2011]
- 364 mM-1 s-1 for 4-coumarate (pH 7.8, 22°C); Pueraria montana var. lobata [Li 2014]
- 4.367 mM-1 s-1 for 4-coumarate (mutant enzyme Y239A, at pH 7.5 and 25°C); Nicotiana tabacum [Li 2015b]
- 4.8 mM-1 s-1 for cinnamate (isoform 4CL1, pH and temperature not specified in the publication); Pinus taeda [Chen 2014]
- 4.937 mM-1 s-1 for 4-coumarate (mutant enzyme R435A, at pH 7.5 and 25°C); Nicotiana tabacum [Li 2015b]
- 40.16 mM-1 s-1 for ferulate (recombinant V186G, pH 7.8, 30°C); Solanum lycopersicum [Alberstein 2012]
- 410 mM-1 s-1 for caffeate (pH 7.5, 22°C); Sorbus aucuparia [Gaid 2011]
- 4685.81 mM-1 s-1 for ferulate (isoform 4CL4, pH and temperature not specified in the publication); Populus tomentosa [Rao 2015]
- 5.95 mM-1 s-1 for cinnamate (isoform 4CL2, pH and temperature not specified in the publication); Populus tomentosa [Rao 2015]
- 511.5 mM-1 s-1 for 4-coumarate (mutant enzyme K197A, at pH 7.5 and 25°C); Nicotiana tabacum [Li 2015b]
- 52.88 mM-1 s-1 for ferulate (isoform 4CL1, pH and temperature not specified in the publication); Populus tomentosa [Rao 2015]
- 54.1 mM-1 s-1 for caffeate (isoform 4CL1, pH and temperature not specified in the publication); Pinus taeda [Chen 2014]
- 55.29 mM-1 s-1 for 4-coumarate (mutant enzyme T336A, at pH 7.5 and 25°C); Nicotiana tabacum [Li 2015b]
- 57.79 mM-1 s-1 for ferulate (recombinant Q274H, pH 7.8, 30°C); Solanum lycopersicum [Alberstein 2012]
- 6.5 mM-1 s-1 for ferulate (pH 7.8, 22°C); Pueraria montana var. lobata [Li 2014]
- 60 mM-1 s-1 for caffeate (pH 7.5, 22°C); Sorbus aucuparia [Gaid 2011]
- 60.06 mM-1 s-1 for ferulate (recombinant F269L/K415T, pH 7.8, 30°C); Solanum lycopersicum [Alberstein 2012]
- 62 mM-1 s-1 for caffeate (pH 7.8, 22°C); Pueraria montana var. lobata [Li 2014]
- 62.81 mM-1 s-1 for caffeate (isoform 4CL5, pH and temperature not specified in the publication); Populus tomentosa [Rao 2015]
- 647.8 mM-1 s-1 for 4-coumarate (mutant enzyme Y239F, at pH 7.5 and 25°C); Nicotiana tabacum [Li 2015b]
- 69.38 mM-1 s-1 for caffeate (isoform 4CL1, pH and temperature not specified in the publication); Populus tomentosa [Rao 2015]
- 711.37 mM-1 s-1 for caffeate (isoform 4CL4, pH and temperature not specified in the publication); Populus tomentosa [Rao 2015]
- 73.48 mM-1 s-1 for ferulate (isoform 4CL3, pH and temperature not specified in the publication); Populus tomentosa [Rao 2015]
- 74.66 mM-1 s-1 for 4-coumarate (isoform 4CL1, pH and temperature not specified in the publication); Populus tomentosa [Rao 2015]
- 8.28 mM-1 s-1 for cinnamate (isoform 4CL3, pH and temperature not specified in the publication); Populus tomentosa [Rao 2015]
- 88.4 mM-1 s-1 for 4-coumarate (recombinant wild-type enzyme, pH 7.8, 30°C); Solanum lycopersicum [Alberstein 2012]
- 90 mM-1 s-1 for ferulate (pH 7.5, 22°C); Sorbus aucuparia [Gaid 2011]
- 92.87 mM-1 s-1 for ferulate (recombinant F239S, pH 7.8, 30°C); Solanum lycopersicum [Alberstein 2012]

References:
[Knobloch 1975] Knobloch, K.H.; Hahlbrock, K. Isoenzymes of p-coumarate:CoA ligase from cell suspension cultures of Glycine max (1975), Eur. J. Biochem., 52, 311-320.
[Rohdes 1975] Rohdes, M.J.C.; Wooltorton, L.S.C. The p-coumaryl CoA ligase of potato tubers (1975), Phytochemistry, 14, 2161-2164.
[Knobloch 1977] Knobloch, K.H.; Hahlbrock, K. 4-Coumarate:CoA ligase from cell suspension cultures of Petroselinum hortense Hoffm. (1977), Arch. Biochem. Biophys., 184, 237-248.
[Lindermayr 2002] Lindermayr, C.; Mollers, B.; Fliegmann, J.; Uhlmann, A.; Lottspeich, F.; Meimberg, H.; Ebel, J. Divergent members of a soybean (Glycine max L.) 4-coumarate:coenzyme A ligase gene family (2002), Eur. J. Biochem., 269, 1304-1315.
[Stuible 2000] Stuible, H.; Buttner, D.; Ehlting, J.; Hahlbrock, K.; Kombrink, E. Mutational analysis of 4-coumarate:CoA ligase identifies functionally important amino acids and verifies its close relationship to other adenylate-forming enzymes (2000), FEBS Lett., 467, 117-122.
[Lindermayr 2003] Lindermayr, C.; Fliegmann, J.; Ebel, J. Deletion of a single amino acid residue from different 4-coumarate:CoA ligases from soybean results in the generation of new substrate specificities (2003), J. Biol. Chem., 278, 2781-2786.
[Ehlting 1999] Ehlting, J.; Buttner, D.; Wang, Q.; Douglas, C.J.; Somssich, I.E.; Kombrink, E. Three 4-coumarate:coenzyme A ligases in Arabidopsis thaliana represent two evolutionarily divergent classes in angiosperms (1999), Plant J., 19, 9-20.
[Ehlting 2001] Ehlting, J.; Shin, J.J.; Douglas, C.J. Identification of 4-coumarate:coenzyme A ligase (4CL) substrate recognition domains (2001), Plant J., 27, 455-465.
[Allina 1998] Allina, S.M.; Pri-Hadash, A.; Theilmann, D.A.; Ellis, B.E.; Douglas, C.J. 4-Coumarate:coenzyme A ligase in hybrid poplar. Properties of native enzymes, cDNA cloning, and analysis of recombinant enzymes (1998), Plant Physiol., 116, 743-754.
[Harding 2002] Harding, S.A.; Leshkevich, J.; Chiang, V.L.; Tsai, C.J. Differential substrate inhibition couples kinetically distinct 4-coumarate: coenzyme A ligases with spatially distinct metabolic roles in quaking aspen (2002), Plant Physiol., 128, 428-438.
[Pietrowska-Borek 2003] Pietrowska-Borek, M.; Stuible, H.P.; Kombrink, E.; Guranowski, A. 4-Coumarate:coenzyme A ligase has the catalytic capacity to synthesize and reuse various (di)adenosine polyphosphates (2003), Plant Physiol., 131, 1401-1410.
[Schneider 2003] Schneider, K.; Hovel, K.; Witzel, K.; Hamberger, B.; Schomburg, D.; Kombrink, E.; Stuible, H.P. The substrate specificity-determining amino acid code of 4-coumarate:CoA ligase (2003), Proc. Natl. Acad. Sci. USA, 100, 8601-8606.
[Yun 2007] Yun, M.S.; Chen, W.; Deng, F.; Yogo, Y. Propanil and swep inhibit 4-coumarate:CoA ligase activity in vitro (2007), Pest Manag. Sci., 63, 815-820.
[Silber 2008] Silber, M.V.; Meimberg, H.; Ebel, J. Identification of a 4-coumarate:CoA ligase gene family in the moss, Physcomitrella patens (2008), Phytochemistry, 69, 2449-2456.
[Endler 2008] Endler, A.; Martens, S.; Wellmann, F.; Matern, U. Unusually divergent 4-coumarate:CoA-ligases from Ruta graveolens L (2008), Plant Mol. Biol., 67, 335-346.
[Sun 2013] Sun, H.; Li, Y.; Feng, S.; Zou, W.; Guo, K.; Fan, C.; Si, S.; Peng, L. Analysis of five rice 4-coumarate:coenzyme A ligase enzyme activity and stress response for potential roles in lignin and flavonoid biosynthesis in rice (2013), Biochem. Biophys. Res. Commun., 430, 1151-1156.
[Li 2014] Li, Z.; Li, C.; Li, J.; Zhang, Y. Molecular cloning and functional characterization of two divergent 4-coumarate: coenzyme a ligases from Kudzu (Pueraria lobata) (2014), Biol. Pharm. Bull., 37, 113-122.
[Gaid 2011] Gaid, M.M.; Scharnhop, H.; Ramadan, H.; Beuerle, T.; Beerhues, L. 4-Coumarate:CoA ligase family members from elicitor-treated Sorbus aucuparia cell cultures (2011), J. Plant Physiol., 168, 944-951.
[Rastogi 2013] Rastogi, S.; Kumar, R.; Chanotiya, C.S.; Shanker, K.; Gupta, M.M.; Nagegowda, D.A.; Shasany, A.K. 4-coumarate: CoA ligase partitions metabolites for eugenol biosynthesis (2013), Plant Cell Physiol., 54, 1238-1252.
[Alberstein 2012] Alberstein, M.; Eisenstein, M.; Abeliovich, H. Removing allosteric feedback inhibition of tomato 4-coumarate:CoA ligase by directed evolution (2012), Plant J., 69, 57-69.
[Gui 2011] Gui, J.; Shen, J.; Li, L. Functional characterization of evolutionarily divergent 4-coumarate:coenzyme a ligases in rice (2011), Plant Physiol., 157, 574-586.
[Hess 2011] Hess, V.; Vitt, S.; Müller, V. A caffeyl-coenzyme A synthetase initiates caffeate activation prior to caffeate reduction in the acetogenic bacterium Acetobacterium woodii (2011), J. Bacteriol., 193, 971-978.
[Gao 2015] Gao, S.; Yu, H.N.; Xu, R.X.; Cheng, A.X.; Lou, H.X. Cloning and functional characterization of a 4-coumarate CoA ligase from liverwort Plagiochasma appendiculatum (2015), Phytochemistry, 111, 48-58 .
[Chen 2014] Chen, H.Y.; Babst, B.A.; Nyamdari, B.; Hu, H.; Sykes, R.; Davis, M.F.; Harding, S.A.; Tsai, C.J. Ectopic expression of a loblolly pine class II 4-coumarate CoA ligase alters soluble phenylpropanoid metabolism but not lignin biosynthesis in Populus (2014), Plant Cell Physiol., 55, 1669-1678 .
[Rao 2015] Rao, G.; Pan, X.; Xu, F.; Zhang, Y.; Cao, S.; Jiang, X.; Lu, H. Divergent and overlapping function of five 4-coumarate/coenzyme A ligases from Populus tomentosa (2015), Plant Mol. Biol. Rep., 33, 841-854 .
[Li 2015b] Li, Z.; Nair, S.K. Structural basis for specificity and flexibility in a plant 4-coumarate CoA ligase (2015), Structure, 23, 2032-2042 .